One subsystem of iYali, a genome-scale metabolic model of Yarrowia lipolytica: 6 reactions and 6 genes.

1. mannose-1-phosphate guanylyltransferase, EC 2.7.7.13
   D-mannose 1-phosphate + GTP + H+ => diphosphate + GDP-alpha-D-mannose  (cytoplasm)
   Genes: YALI0C06490g
   Note: Reaction included due to orthology and bidirectional BLAST with S. cerevisiae gene, added by getModelFromHomology

2. phosphomannomutase, EC 5.4.2.8
   D-mannose 1-phosphate <=> D-mannose 6-phosphate  (cytoplasm)
   Genes: YALI0D13112g
   Note: Reaction included due to bidirectional BLAST with S. cerevisiae gene, added by getModelFromHomology

3. mannose-6-phosphate isomerase, EC 5.3.1.8
   D-mannose 6-phosphate <=> D-fructose 6-phosphate  (cytoplasm)
   Genes: YALI0B18348g
   Note: Reaction included due to orthology and bidirectional BLAST with S. cerevisiae gene, added by getModelFromHomology

4. 6-phosphofructo-2-kinase, EC 2.7.1.105
   ATP + D-fructose 6-phosphate => ADP + beta-D-fructose 2,6-bisphosphate + H+  (cytoplasm)
   Genes: YALI0F27885g
   Note: Reaction included due to orthology and bidirectional BLAST with S. cerevisiae gene, added by getModelFromHomology

5. fructose-2,6-bisphosphate 2-phosphatase, EC 3.1.3.46
   beta-D-fructose 2,6-bisphosphate + H2O => D-fructose 6-phosphate + phosphate  (cytoplasm)
   Genes: YALI0E17633g
   Note: Reaction included due to orthology and bidirectional BLAST with S. cerevisiae gene, added by getModelFromHomology

6. mannitol dehydrogenase, EC 1.1.1.138
   D-mannitol + NADP(+) <=> D-fructose + H+ + NADPH  (cytoplasm)
   Genes: YALI0B16192g
   Note: Reaction curated by previous model reconstruction (iNL895, iYL619_PCP, etc.)

Genes: YALI0F27885g, YALI0E17633g, YALI0C06490g, YALI0B18348g, YALI0D13112g, YALI0B16192g

Subsystem: Fructose and mannose metabolism